cephalosporin C biosynthesis (MetaCyc pathway; reactions matched in BKMS-react)

- deacetylcephalosporin-C acetyltransferase (EC 2.3.1.175): acetyl-CoA + deacetylcephalosporin C = CoA + cephalosporin C
   note: natural substrates
   ids: KEGG R03064; MetaCyc 2.3.1.175-RXN; BRENDA BR48556
Gene names in square brackets are Swiss-Prot proteins with that EC number.